1,5-dihydroxyisoquinoline
Rattus norvegicus, Comparative Toxicogenomics Database, MeSH C095653

1,5-dihydroxyisoquinoline results in decreased expression of mRNA:
- Edn1, Ednra, Ednrb (PMID 12824290)

1,5-dihydroxyisoquinoline results in decreased expression of protein:
- Edn1, Parp1 (PMID 12824290)

Interactions in context:
- 1,5-dihydroxyisoquinoline inhibits the reaction [Vancomycin results in increased expression of PARP1 protein] (PMID 19833176)

Effects on cell and tissue processes:
- [1,5-dihydroxyisoquinoline co-treated with Deferoxamine] inhibits the reaction [Hydrogen Peroxide results in increased cell death], in Neurons, Cell Line, Tumor (PMID 21063783)
- 1,5-dihydroxyisoquinoline inhibits the reaction [Hydrogen Peroxide results in increased cell death], in Neurons, Cell Line, Tumor (PMID 21063783)
